Curated chemical-gene interactions, Comparative Toxicogenomics Database
Organism: Homo sapiens

The compound results in decreased activity of protein:
- AKR1B1, AKR1B10, AKR1C1, AKR1C2, AKR1C3, AKR1C4 (PMID 27163852)

The compound results in decreased expression of protein:
- BIRC2, BIRC3, XIAP (PMID 15291876)
- CCNB1, CDK1 (PMID 16085347)
- CLDN2 (PMID 29597147)

The compound results in increased expression of protein:
- CD14, CDKN1A, CEBPE, ITGAM, RARA (PMID 16766008)
- HMOX1 (PMID 20226179)

The compound analog affects the phosphorylation of protein:
- AKT1, MAPK1, MAPK3 (PMID 32125059)

The compound results in decreased phosphorylation of protein:
- BCAR1, PTK2 (PMID 10741720)

The compound results in increased expression of mRNA:
- HMOX1 (PMID 20226179)
- RARA (PMID 16766008)

The compound metabolite results in decreased activity of protein:
- ABCC1 (PMID 15885658)

The compound analog results in increased activity of protein:
- CASP3 (PMID 32125059)

The compound results in decreased expression of mRNA:
- CLDN2 (PMID 29597147)

The compound analog results in increased expression of mRNA:
- HMOX1 (PMID 20226179)

The compound analog results in increased expression of protein:
- HMOX1 (PMID 20226179)

The compound results in increased activity of protein:
- RARA (PMID 16766008)

Interactions in context:
- the compound promotes the reaction [Nitrogen Mustard Compounds results in decreased expression of AHR protein] (PMID 17204746)
- [Benzo(a)pyrene co-treated with the compound] results in increased expression of BAX mRNA (PMID 24289642)
- the compound inhibits the reaction [arsenite results in decreased expression of CCL2 mRNA] (PMID 16085347)
- [Benzo(a)pyrene co-treated with the compound] results in decreased expression of CCND1 mRNA (PMID 24289642)
- the compound inhibits the reaction [sodium arsenite results in increased expression of CCND1 protein] (PMID 20420878)
- [Tretinoin co-treated with the compound] inhibits the reaction [CDK2 protein binds to CCNE1 protein] (PMID 16766008)
- the compound promotes the reaction [Tretinoin results in increased expression of CD14 protein] (PMID 16766008)
- [Benzo(a)pyrene co-treated with the compound] results in increased expression of CDKN1A mRNA (PMID 24289642)
- the compound inhibits the reaction [Folic Acid results in increased expression of CDKN1A protein] (PMID 26056802)
- Tretinoin promotes the reaction [the compound results in increased expression of CDKN1A protein] (PMID 16766008)
- the compound inhibits the reaction [Folic Acid results in increased expression of CDKN1B protein] (PMID 26056802)
- Tretinoin promotes the reaction [the compound results in increased expression of CEBPE protein] (PMID 16766008)
- Cantharidin inhibits the reaction [the compound results in decreased expression of CLDN2 protein] (PMID 29597147)
- Chloroquine inhibits the reaction [the compound results in decreased expression of CLDN2 protein] (PMID 29597147)
- CLDN2 protein inhibits the reaction [the compound results in increased susceptibility to and results in increased activity of Doxorubicin] (PMID 29597147)
- the compound inhibits the reaction [arsenite results in decreased expression of CXCL8 mRNA] (PMID 16085347)
- the compound inhibits the reaction [Oxygen deficiency results in increased expression of EDN1 mRNA] (PMID 21926265)
- the compound inhibits the reaction [Oxygen deficiency results in increased expression of EDN1 protein] (PMID 21926265)
- [Benzo(a)pyrene co-treated with the compound] results in decreased expression of IFNG protein (PMID 24289642)
- the compound inhibits the reaction [IFNG protein promotes the reaction [Decitabine results in increased expression of PLA2G2A protein]] (PMID 18953428)
- the compound inhibits the reaction [arsenite results in decreased expression of IL18 mRNA] (PMID 16085347)
- the compound inhibits the reaction [arsenite results in decreased expression of IL1A mRNA] (PMID 16085347)
- the compound inhibits the reaction [arsenite results in decreased expression of IL2 mRNA] (PMID 16085347)
- the compound promotes the reaction [Tretinoin results in increased expression of ITGAM protein] (PMID 16766008)
- the compound inhibits the reaction [arsenite results in increased expression of JUN mRNA] (PMID 16085347)
- the compound promotes the reaction [Nitrogen Mustard Compounds results in increased expression of NFE2L2 protein] (PMID 17204746)
- the compound results in decreased activity of [NFKB1 protein binds to RELA protein] (PMID 16052512)
- the compound inhibits the reaction [sodium arsenite results in increased expression of NFKB2 protein] (PMID 20420878)
- the compound inhibits the reaction [Particulate Matter results in increased expression of NOX4 mRNA] (PMID 24224404)
- the compound inhibits the reaction [Particulate Matter results in increased expression of NOX4 protein] (PMID 24224404)
- the compound inhibits the reaction [Vehicle Emissions results in increased expression of NOX4 mRNA] (PMID 24224404)
- the compound inhibits the reaction [Vehicle Emissions results in increased expression of NOX4 protein] (PMID 24224404)
- the compound promotes the reaction [Tretinoin results in increased activity of RARA protein] (PMID 16766008)
- [Tretinoin co-treated with the compound] results in increased expression of RARA mRNA (PMID 16766008)
- [Tretinoin co-treated with the compound] results in increased expression of RARA protein (PMID 16766008)
- the compound inhibits the reaction [Paclitaxel results in increased activity of RELA protein] (PMID 15291876)
- the compound inhibits the reaction [TNF protein results in increased activity of RELA protein] (PMID 15291876, 26562779)
- the compound inhibits the reaction [Mustard Compounds results in increased phosphorylation of RPS6KA2 protein] (PMID 17204746)
- the compound inhibits the reaction [Nitrogen Mustard Compounds results in increased phosphorylation of RPS6KA2 protein] (PMID 17204746)
- the compound inhibits the reaction [sodium arsenite results in decreased expression of SOD1 protein] (PMID 22692362)
- the compound analog affects the expression of and affects the phosphorylation of STAT3 protein (PMID 32125059)
- the compound inhibits the reaction [arsenite results in decreased expression of TGFB2 mRNA] (PMID 16085347)
- the compound inhibits the reaction [arsenite results in decreased expression of TNF mRNA] (PMID 16085347)
- the compound inhibits the reaction [Particulate Matter results in increased expression of TNF mRNA] (PMID 24224404)
- the compound inhibits the reaction [Particulate Matter results in increased expression of TNF protein] (PMID 24224404)
- the compound inhibits the reaction [TNF protein results in increased expression of VCAM1 protein] (PMID 16271621)
- the compound inhibits the reaction [Vehicle Emissions results in increased expression of TNF mRNA] (PMID 24224404)
- the compound inhibits the reaction [Vehicle Emissions results in increased expression of TNF protein] (PMID 24224404)
- [Benzo(a)pyrene co-treated with the compound] results in increased expression of TNFRSF10A mRNA (PMID 24289642)
- [Benzo(a)pyrene co-treated with the compound] results in increased expression of TNFRSF10B mRNA (PMID 24289642)
- the compound inhibits the reaction [Folic Acid results in increased expression of TP53 protein] (PMID 26056802)
- the compound inhibits the reaction [Mustard Compounds results in increased phosphorylation of TP53 protein] (PMID 17204746)
- the compound inhibits the reaction [Nitrogen Mustard Compounds results in increased phosphorylation of TP53 protein] (PMID 17204746)
- the compound inhibits the reaction [sodium arsenite results in decreased expression of TP53 protein] (PMID 22692362)
- ethylenediamine inhibits the reaction [TYR protein results in increased oxidation of the compound] (PMID 20685355)
- ethylenediamine inhibits the reaction [[TYR protein results in increased oxidation of the compound] which results in increased oxidation of Ascorbic Acid] (PMID 20685355)
- ethylenediamine inhibits the reaction [[TYR protein results in increased oxidation of the compound] which results in increased oxidation of NAD] (PMID 20685355)
- Glutathione inhibits the reaction [TYR protein results in increased oxidation of the compound] (PMID 20685355)
- Glutathione inhibits the reaction [[TYR protein results in increased oxidation of the compound] which results in increased oxidation of Ascorbic Acid] (PMID 20685355)
- Glutathione inhibits the reaction [[TYR protein results in increased oxidation of the compound] which results in increased oxidation of NAD] (PMID 20685355)
- TYR protein affects the susceptibility to the compound (PMID 20685355)
- [TYR protein affects the susceptibility to the compound] which affects the abundance of Glutathione (PMID 20685355)
- [TYR protein affects the susceptibility to the compound] which affects the abundance of Reactive Oxygen Species (PMID 20685355)
- TYR protein results in increased metabolism of and results in increased susceptibility to the compound (PMID 21458432)
- TYR protein results in increased oxidation of the compound (PMID 20685355)
- [TYR protein results in increased oxidation of the compound] which results in increased oxidation of Ascorbic Acid (PMID 20685355)
- [TYR protein results in increased oxidation of the compound] which results in increased oxidation of NAD (PMID 20685355)

Effects on cell and tissue processes:
- [Benzo(a)pyrene co-treated with the compound] results in decreased cell population proliferation, in Lung, Epithelial Cells, Cell Line, Tumor (PMID 24289642)
- the compound analog results in decreased cell population proliferation, in Nasopharynx, Cell Line, Tumor (PMID 32125059)
- the compound results in decreased cell population proliferation, in Lung, A549 Cells (PMID 29597147)
- CLDN2 protein inhibits the reaction [the compound results in decreased cell population proliferation], in Lung, A549 Cells (PMID 29597147)
- the compound analog results in decreased cellular metabolic process, in Nasopharynx, Cell Line, Tumor (PMID 32125059)
- the compound analog results in decreased cellular metabolic process, in Larynx, Cell Line, Tumor (PMID 32125059)
- the compound analog results in decreased cellular metabolic process, in HeLa Cells (PMID 32125059)
- the compound analog results in decreased cellular metabolic process, in MCF-7 Cells (PMID 32125059)
- the compound analog results in decreased cellular metabolic process, in Intestine, Large, Cell Line, Tumor (PMID 32125059)
- the compound analog results in decreased cellular metabolic process, in Prostate, Cell Line, Tumor (PMID 32125059)
- [the compound analog results in increased negative regulation of mitotic cell cycle] which results in increased G2/M transition of mitotic cell cycle, in Nasopharynx, Cell Line, Tumor (PMID 32125059)
- [the compound analog results in increased negative regulation of mitotic cell cycle] which results in decreased mitotic G1 phase, in Nasopharynx, Cell Line, Tumor (PMID 32125059)
- [the compound analog results in increased negative regulation of mitotic cell cycle] which results in decreased mitotic S phase, in Nasopharynx, Cell Line, Tumor (PMID 32125059)
- the compound analog results in increased negative regulation of mitotic cell cycle, in Nasopharynx, Cell Line, Tumor (PMID 32125059)
- the compound inhibits the reaction [sodium arsenite results in increased positive regulation of cell population proliferation], in Bone and Bones, Mesenchymal Stem Cells, Cell Line, Tumor (PMID 22692362)
- the compound inhibits the reaction [Particulate Matter results in increased reactive oxygen species metabolic process], in Ear, Middle, Epithelial Cells, Cells, Cultured (PMID 24224404)
- the compound inhibits the reaction [Vehicle Emissions results in increased reactive oxygen species metabolic process], in Ear, Middle, Epithelial Cells, Cells, Cultured (PMID 24224404)

Compound: caffeic acid phenethyl ester (MeSH C055494)
